RHEA:80371: 4-methylbenzaldehyde + NAD(+) + H2O = 4-methylbenzoate + NADH + 2 H(+)

Left side:
- 4-methylbenzaldehyde [p-tolualdehyde]: CHEBI:28617; formula C8H8O, charge 0; SMILES Cc1ccc(C=O)cc1
- NAD(+) [NAD(1−)]: CHEBI:57540; formula C21H26N7O14P2, charge -1; SMILES NC(=O)c1ccc[n+]([C@@H]2O[C@H](COP(=O)([O-])OP(=O)([O-])OC[C@H]3O[C@@H](n4cnc5c(N)ncnc54)[C@H](O)[C@@H]3O)[C@@H](O)[C@H]2O)c1
- H2O [water]: CHEBI:15377; formula H2O, charge 0; SMILES O
Right side:
- 4-methylbenzoate [p-toluate]: CHEBI:28856; formula C8H7O2, charge -1; SMILES Cc1ccc(C(=O)[O-])cc1
- NADH [NADH(2−)]: CHEBI:57945; formula C21H27N7O14P2, charge -2; SMILES NC(=O)C1=CN([C@@H]2O[C@H](COP(=O)([O-])OP(=O)([O-])OC[C@H]3O[C@@H](n4cnc5c(N)ncnc54)[C@H](O)[C@@H]3O)[C@@H](O)[C@H]2O)C=CC1
- 2 x H(+) [hydron]: CHEBI:15378; formula H, charge 1; SMILES [H+]
Reaction SMILES (left to right): CC1=CC=C(C=O)C=C1.NC(=O)C1=CC=C[N+]([C@@H]2O[C@H](COP(=O)([O-])OP(=O)([O-])OC[C@H]3O[C@@H](N4C=NC5=C4N=CN=C5N)[C@H](O)[C@@H]3O)[C@@H](O)[C@H]2O)=C1.[H]O[H]>>CC1=CC=C(C(=O)[O-])C=C1.NC(=O)C1=CN([C@@H]2O[C@H](COP(=O)([O-])OP(=O)([O-])OC[C@H]3O[C@@H](N4C=NC5=C4N=CN=C5N)[C@H](O)[C@@H]3O)[C@@H](O)[C@H]2O)C=CC1.[H+].[H+]
Status: approved, chemically balanced.
Gene Ontology function: GO:0019108 aryl-aldehyde dehydrogenase (NAD+) activity
Cross-references: MetaCyc RXN-8582
Specific form of: an aromatic aldehyde + NAD(+) + H2O = an aromatic carboxylate + NADH + 2 H(+) (RHEA:11804)

Literature: PMID:9555884
